Caption: Overview of homocysteine metabolic pathway
Paper: Evaluation of homocysteine levels in individuals having nonsyndromic cleft lip with or without palate. Riaz Abdulla, et al. J Oral Maxillofac Pathol. 2016 Sep-Dec;20(3):390-394. PMC5051285, F1
Pathway figure: Overview of homocysteine metabolic pathway
